HIST1H4H: innate immunity interactions
Curated in InnateDB. Organism: Homo sapiens.

BMI1 physically associates with HIST1H4H (physical association). coimmunoprecipitation, epithelial cell, prostate gland, PMID 24457600